homeodomain interacting protein kinase 1
Class: enzyme
Family: HIPK subfamily
Genes: human HIPK1; mouse Hipk1; rat Hipk1

Ligands:
- staurosporine (inhibitor, inhibition; pIC50 5.6; human; PMID 19397322)